Organism: Homo sapiens

Receptors in cell-cell communication lists:
LRRC4B (Leucine-rich repeat-containing protein 4B): listed by Baccin 2019 (via LIANA), ConnectomeDB2025, OmniPath ligrecextra; most lists have ligand and receptor the other way round; inferred from the human pair; PMID 20139422, 23345436, 19467332
CDH1 (Cadherin-1): listed by Baccin 2019 (via LIANA), NicheNet v1; most lists have ligand and receptor the other way round; predicted
INSR (Insulin receptor): listed by NicheNet v1, OmniPath ligrecextra; predicted; stimulation; PMID 8995282, 11158333, 15588985, 1321126, 8732688, 10734133, 19910497, 10592173, 7852302, 1303753, 23331499
EGFR (Epidermal growth factor receptor): listed by NicheNet v1; predicted
EPHA5 (Ephrin type-A receptor 5): listed by NicheNet v1; predicted
ERBB2 (Receptor tyrosine-protein kinase erbB-2): listed by NicheNet v1; predicted
GRIA2 (Glutamate receptor 2): listed by NicheNet v1; predicted
GRIA3 (Glutamate receptor 3): listed by NicheNet v1; predicted
IL1RAP (Interleukin-1 receptor accessory protein): listed by Cellinker (via LIANA)
LRFN1 (Leucine-rich repeat and fibronectin type III domain-containing protein 1): listed by Cellinker (via LIANA)
LRFN4 (Leucine-rich repeat and fibronectin type-III domain-containing protein 4): listed by Cellinker (via LIANA); most lists have ligand and receptor the other way round
LRFN5 (Leucine-rich repeat and fibronectin type-III domain-containing protein 5): listed by Cellinker (via LIANA); most lists have ligand and receptor the other way round
MCC (Colorectal mutant cancer protein): listed by NicheNet v1; predicted
MET (Hepatocyte growth factor receptor): listed by NicheNet v1; predicted
NTRK1 (High affinity nerve growth factor receptor): listed by NicheNet v1; predicted
PTPRA (Receptor-type tyrosine-protein phosphatase alpha): listed by NicheNet v1; predicted
PTPRD (Receptor-type tyrosine-protein phosphatase delta): listed by NicheNet v1; predicted
RACK1 (Small ribosomal subunit protein RACK1): listed by NicheNet v1; predicted
RET (Proto-oncogene tyrosine-protein kinase receptor Ret): listed by NicheNet v1; predicted
RYK (Inactive tyrosine-protein kinase RYK): listed by NicheNet v1; predicted
SIRPB1 (Signal-regulatory protein beta-1): listed by Cellinker (via LIANA)
TGFBR2 (TGF-beta receptor type-2): listed by NicheNet v1; predicted

Ligand: PTPRF
Protein name: Receptor-type tyrosine-protein phosphatase F